# hsa-miR-520e

Organism: Homo sapiens
Source: miRTarBase
Content: experimentally tested microRNA to target interactions; genes are those of the organism named

Repressed targets with strong evidence (7):
- CD46 (CD46 molecule): ELISA, Luciferase reporter assay, qRT-PCR, Western blot, Reporter assay;Western blot;qRT-PCR;Other (site AAAUAUAGCUCAGGUAGCGCUUU, AAAUAUAGCUCAGGUUCGUGUUU); PMID 20574151
- EGFR (epidermal growth factor receptor): Immunohistochemistry, Luciferase reporter assay, qRT-PCR, Western blot; PMID 27997901
- MAP3K14 (mitogen-activated protein kinase kinase kinase 14): Luciferase reporter assay, qRT-PCR, Western blot (site CUCUGAUGACCUCAAAGCACUUU, CUCUGAUGACCUCAAUCGAGGUA); PMID 22105365
- MAP4K4 (mitogen-activated protein kinase kinase kinase kinase 4): Luciferase reporter assay, qRT-PCR, Western blot (site GGAGUUUUUCCUUCGUGAAA); PMID 22105365
- MTDH (metadherin): Luciferase reporter assay, Western blotting, qRT-PCR; PMID 31574178
- PFKP (phosphofructokinase, platelet): Luciferase reporter assay, qRT-PCR, Western blot (site TTATCAGCACTTT, AAAGUGCUUCCCUUUUUGAGGG); PMID 23389994
- ZBTB7A (zinc finger and BTB domain containing 7A): Luciferase reporter assay, qRT-PCR, Western blot (site AAGCACUU, UUCGUGAA); PMID 28242196

Weak evidence from HITS-CLIP, PMID 19536157 (10):
ACOX1, ADAM17, CDIPT, FAHD1, FAM114A1, GOLGA2, KBTBD6, MAPKAPK5, ZBED1, ZNF454

Weak evidence from HITS-CLIP, PMID 21572407 (1):
- PCNX2 (pecanex 2)

Weak evidence from HITS-CLIP, PMID 22927820 (7):
- LIAS (lipoic acid synthetase)
- CCDC30 (coiled-coil domain containing 30)
- MTMR9 (myotubularin related protein 9)
- STAC2 (SH3 and cysteine rich domain 2)
- SLC35F6 (solute carrier family 35 member F6)
- HAS2 (hyaluronan synthase 2)
- ENTPD4 (ectonucleoside triphosphate diphosphohydrolase 4)

Weak evidence from HITS-CLIP, PMID 23313552 (125):
ABCG8, ABHD18, ACOT9, ANKS4B, APEX2, ASB16, ATP1B3, BCAS4, BHMT2, BKGD, C14orf119, C1orf50, CAPZA2, CCDC125, CCDC198, CCL5, CD28, CEP104, CFAP68, CPT1A, CXorf38, DCTN5, DDI2, DNAJB13, DNAJB4,
DNAL1, DRAXIN, EIF2B2, ESR2, F2RL1, FAAP24, FKBP14, FOXRED2, GDF5-AS1, GEMIN8, GNB5, GPR137B, GPRIN3, GTF2H3, GTF2IRD2, GTF2IRD2B, H2BC11, HOOK3, HS3ST1, IRAK4, ISCA2, KCND3, KCNK6, KLHL27, LDHD,
LGSN, LINC00598, LRIF1, LRRD1, LY6G5B, MAN2B2, MANEAL, METTL8, MINK1, MSH3, MSRB2, MTRFR, MYLK3, MYO1F, MYPN, NOL9, NUDT3, NUGGC, OCIAD1, ORAI2, PARD3, PDE4C, PDHB, PIGO, PRPF4,
PRXL2A, PTGIS, QRFPR, RABGAP1L, RBM41, RFK, RNF115, RNF19B, RNF34, RPL14, RTN2, SANBR, SERINC1, SF3B3, SGTB, SH3BP5, SLC1A5, SLC25A33, SLC35F5, SLC6A4, SLC7A11, SPRING1, STX4, SUGP1, SYNPO2L,
TENT4B, THEM4, TIMM10, TLR7, TMEM127, TMOD3, TNIP3, TRAF3IP2, TRIOBP, TSPAN6, UBE2V2, UBOX5, USP15, VPS53, WWC1, XTBD1, ZMAT3, ZNF174, ZNF347, ZNF426, ZNF446, ZNF578, ZNF665, ZNF7, ZYG11A

Weak evidence from HITS-CLIP, PMID 23706177 (6):
- ABI2 (abl interactor 2)
- RMND1 (required for meiotic nuclear division 1 homolog)
- RAB42 (RAB42, member RAS oncogene family)
- N4BP2L2 (NEDD4 binding protein 2 like 2)
- ZNF785 (zinc finger protein 785)
- WDR73 (WD repeat domain 73)

Weak evidence from HITS-CLIP, PMID 23824327 (30):
CBX5 APOH DEGS1 SLC35H1 POLR3F POLM C15orf40 ESR1 SPCS1 CHCHD5 MFSD2A LSM3 SPIB SEC23B OSTM1 SRCAP RANGAP1 FBXL2 GATAD1 ICA1L H2BC8 ZNF554 GTF2H2C WDR53 CYB5A
PNRC1 MELK TM4SF5 FEM1A ELOC

Weak evidence from HITS-CLIP, PMID 24906430 (1):
MYH9

Weak evidence from HITS-CLIP, PMID 27418678 (11):
- MRPS10 (mitochondrial ribosomal protein S10)
- ZNF786 (zinc finger protein 786)
- DNAAF10 (dynein axonemal assembly factor 10)
- C17orf75 (chromosome 17 open reading frame 75)
- MPPE1 (metallophosphoesterase 1)
- FAM241A (family with sequence similarity 241 member A)
- DCPH1 (damage control phosphatase 1)
- SON (SON DNA and RNA binding protein)
- LRRC58 (leucine rich repeat containing 58)
- OLAH (oleoyl-ACP hydrolase)
- SP2 (Sp2 transcription factor)

Weak evidence from PAR-CLIP, HITS-CLIP, PMID 21572407 (1):
ULK1

Weak evidence from PAR-CLIP, PMID 20371350 (16):
COX6B1 POU2F1 CRK PRRG4 CCDC6 AGMAT C18orf32 ZBTB18 PSD3 KLHL21 NR2F2 CLIP4 RPL17-C18orf32 RBM12B KBTBD2 HAUS8

Weak evidence from PAR-CLIP, PMID 21572407 (34):
DAD1, DIS3L, DNAJB14, EIF2S1, F2RL3, FAABTP, FAM89A, FOXJ2, GATA6, GDF11, GLO1, HOXB3, HSPA13, HSPA4L, LCLAT1, LIN52, MASTL, MBNL3, MED17, POLR3A, PRKACB, PTPDC1, RGMB, RHOC, SAMD12,
SAMD8, SATB2, SH3GLB1, SIK1, SNAP47, TFAP4, TMEM100, TNKS2, ZNF805

Weak evidence from PAR-CLIP, PMID 22012620 (62):
- TIMM17A (translocase of inner mitochondrial membrane 17A)
- LEFTY1 (left-right determination factor 1)
- CLCN3 (Cl-/H+ antiporter 3)
- SLAIN2 (SLAIN family member 2)
- PER1 (period circadian regulator 1)
- INO80D (INO80 complex subunit D)
- ABHD15 (abhydrolase domain containing 15)
- TIPE1 (TNF alpha induced protein 8 like 1)
- DPP8 (dipeptidyl peptidase 8)
- GALNT3 (polypeptide N-acetylgalactosaminyltransferase 3)
- PAK2 (p21 (RAC1) activated kinase 2)
- CECR2 (CECR2 histone acetyl-lysine reader)
- EEIG2 (EEIG family member 2)
- REST (RE1 silencing transcription factor)
- SAR1B (secretion associated Ras related GTPase 1B)
- DPYSL2 (dihydropyrimidinase like 2)
- MAP1B (microtubule associated protein 1B)
- UNK (unk zinc finger)
- HIVEP2 (HIVEP zinc finger 2)
- IGF1R (insulin like growth factor 1 receptor)
- PALS1 (protein associated with LIN7 1, MAGUK p55 family member)
- DLGAP5 (DLG associated protein 5)
- ELAVL2 (ELAV like RNA binding protein 2)
- MCUR1 (mitochondrial calcium uniporter regulator 1)
- NME6 (NME/NM23 nucleoside diphosphate kinase 6)
- HABP4 (hyaluronan binding protein 4)
- AVL9 (AVL9 cell migration associated)
- KREMEN1 (kringle containing transmembrane protein 1)
- CUL3 (cullin 3)
- EXO5 (exonuclease 5)
- HAS3 (hyaluronan synthase 3)
- RASGEF1A (RasGEF domain family member 1A)
- RNASEH1 (ribonuclease H1)
- LIMA1 (LIM domain and actin binding 1)
- ARL10 (ARF like GTPase 10)
- RPRD2 (regulation of nuclear pre-mRNA domain containing 2)
- ZNF385A (zinc finger protein 385A)
- IRF2 (interferon regulatory factor 2)
- BRI3BP (BRI3 binding protein)
- FHDC1 (FH2 domain containing 1)
- KLF3 (KLF transcription factor 3)
- CCND2 (cyclin D2)
- CCSAP (centriole, cilia and spindle associated protein)
- BTG1 (BTG anti-proliferation factor 1)
- KCNJ8 (potassium inwardly rectifying channel subfamily J member 8)
- TNFRSF10B (TNF receptor superfamily member 10b)
- ATP6V1C1 (ATPase H+ transporting V1 subunit C1)
- ICMT (isoprenylcysteine carboxyl methyltransferase)
- MBNL1 (muscleblind like splicing regulator 1)
- HMBOX1 (homeobox containing 1)
- FBXL7 (F-box and leucine rich repeat protein 7)
- NHSL2 (NHS like 2)
- ADAT2 (adenosine deaminase tRNA specific 2)
- SUZ12 (SUZ12 polycomb repressive complex 2 subunit)
- ZNF532 (zinc finger protein 532)
- ZNF264 (zinc finger protein 264)
- SERF1B (small EDRK-rich factor 1B)
- SERF1A (small EDRK-rich factor 1A)
- HADHB (hydroxyacyl-CoA dehydrogenase trifunctional multienzyme complex subunit beta)
- ETNK1 (ethanolamine kinase 1)
- PIGA (phosphatidylinositol glycan anchor biosynthesis class A)
- TXK (TXK tyrosine kinase)

Weak evidence from PAR-CLIP, PMID 22100165 (14):
CADM2, ITGA2, FAM9C, EMC1, ABLIM1, TSR1, BACH1, FGF7, ATAD2, SORCS2, MICA, HIP1, IFFO1, MACIR

Weak evidence from PAR-CLIP, PMID 22291592 (4):
DDR2 FEM1C MORC1 SNX5

Weak evidence from PAR-CLIP, PMID 23446348 (74):
- COX19 (cytochrome c oxidase assembly factor COX19)
- DCTN6 (dynactin subunit 6)
- TAOK1 (TAO kinase 1)
- CRCP (CGRP receptor component)
- PLA2G12A (phospholipase A2 group XIIA)
- TMEM134 (transmembrane protein 134)
- SERF2 (small EDRK-rich factor 2)
- RESF1 (retroelement silencing factor 1)
- YOD1 (YOD1 deubiquitinase)
- RAB11FIP1 (RAB11 family interacting protein 1)
- GRK7 (G protein-coupled receptor kinase 7)
- AGO3 (argonaute RISC catalytic component 3)
- PARP1 (poly(ADP-ribose) polymerase 1)
- CYCS (cytochrome c, somatic)
- FOXK1 (forkhead box K1)
- MED18 (mediator complex subunit 18)
- CNKSR3 (CNKSR family member 3)
- TNRC6B (trinucleotide repeat containing adaptor 6B)
- CRISPLD2 (cysteine rich secretory protein LCCL domain containing 2)
- GINS4 (GINS complex subunit 4)
- SOCS5 (suppressor of cytokine signaling 5)
- C9orf40 (chromosome 9 open reading frame 40)
- GIGYF1 (GRB10 interacting GYF protein 1)
- IFNAR2 (interferon alpha and beta receptor subunit 2)
- YIPF4 (Yip1 domain family member 4)
- MIXL1 (Mix paired-like homeobox)
- TTC9 (tetratricopeptide repeat domain 9)
- PPP1R14C (protein phosphatase 1 regulatory inhibitor subunit 14C)
- HNRNPR (heterogeneous nuclear ribonucleoprotein R)
- MED16 (mediator complex subunit 16)
- NEK8 (NIMA related kinase 8)
- HMGB1 (high mobility group box 1)
- GPR157 (G protein-coupled receptor 157)
- ZNF12 (zinc finger protein 12)
- BMP8B (bone morphogenetic protein 8b)
- CEP72 (centrosomal protein 72)
- CMPK1 (cytidine/uridine monophosphate kinase 1)
- SBNO1 (strawberry notch homolog 1)
- NR2C2 (nuclear receptor subfamily 2 group C member 2)
- PRIM1 (DNA primase subunit 1)
- DNAJC10 (DnaJ heat shock protein family (Hsp40) member C10)
- PDPK1 (3-phosphoinositide dependent protein kinase 1)
- FZD9 (frizzled class receptor 9)
- CAVIN1 (caveolae associated protein 1)
- KCNA7 (potassium voltage-gated channel subfamily A member 7)
- NFIB (nuclear factor I B)
- FXYD5 (FXYD domain containing ion transport regulator 5)
- FANCA (FA complementation group A)
- ZNF317 (zinc finger protein 317)
- WEE1 (WEE1 G2 checkpoint kinase)
- QSOX1 (quiescin sulfhydryl oxidase 1)
- EFCAB11 (EF-hand calcium binding domain 11)
- NR2F6 (nuclear receptor subfamily 2 group F member 6)
- KIF6 (kinesin family member 6)
- ZNF682 (zinc finger protein 682)
- CREB1 (cAMP responsive element binding protein 1)
- ZNF514 (zinc finger protein 514)
- ELK4 (ETS transcription factor ELK4)
- BCL2L2 (BCL2 like 2)
- SLC28A1 (solute carrier family 28 member 1)
- HYPK (huntingtin interacting protein K)
- KCNMB1 (potassium calcium-activated channel subfamily M regulatory beta subunit 1)
- TMEM38A (transmembrane protein 38A)
- GPR155 (G protein-coupled receptor 155)
- CREBRF (CREB3 regulatory factor)
- IPO9 (importin 9)
- UBN2 (ubinuclein 2)
- MFN1 (mitofusin 1)
- MFAP2 (microfibril associated protein 2)
- WSB1 (WD repeat and SOCS box containing 1)
- UBXN2A (UBX domain protein 2A)
- FOXK2 (forkhead box K2)
- GABPB1 (GA binding protein transcription factor subunit beta 1)
- MCM7 (minichromosome maintenance complex component 7)

Weak evidence from PAR-CLIP, PMID 23592263 (28):
- SPRED1 (sprouty related EVH1 domain containing 1)
- CAPRIN2 (caprin family member 2)
- KIF13A (kinesin family member 13A)
- MARK2 (microtubule affinity regulating kinase 2)
- BLCAP (BLCAP apoptosis inducing factor)
- COX10 (cytochrome c oxidase assembly factor heme A:farnesyltransferase COX10)
- FHIP2A (FHF complex subunit HOOK interacting protein 2A)
- DAZAP2 (DAZ associated protein 2)
- MYO1D (myosin ID)
- KIAA0513 (KIAA0513)
- DUSP2 (dual specificity phosphatase 2)
- APH1A (aph-1A gamma-secretase subunit)
- BSCL2 (BSCL2 lipid droplet biogenesis associated, seipin)
- ZBTB34 (zinc finger and BTB domain containing 34)
- FZD6 (frizzled class receptor 6)
- CSNK1A1 (casein kinase 1 alpha 1)
- ZFYVE26 (zinc finger FYVE-type containing 26)
- ZBTB33 (zinc finger and BTB domain containing 33)
- LPAR2 (lysophosphatidic acid receptor 2)
- ARID4B (AT-rich interaction domain 4B)
- RAB22A (RAB22A, member RAS oncogene family)
- NR1D2 (nuclear receptor subfamily 1 group D member 2)
- MIGA2 (mitoguardin 2)
- ERGIC2 (ERGIC and golgi 2)
- SLC22A23 (solute carrier family 22 member 23)
- ZNFX1 (zinc finger NFX1-type containing 1)
- KPNA2 (karyopherin subunit alpha 2)
- MKNK2 (MAPK interacting serine/threonine kinase 2)

Weak evidence from PAR-CLIP, PMID 24398324 (3):
- RBBP6 (RB binding protein 6, ubiquitin ligase)
- SUCO (SUN domain containing ossification factor)
- TXNIP (thioredoxin interacting protein)

Weak evidence from PAR-CLIP, PMID 26701625 (7):
COX6C, KLHDC10, KLHL8, PLEKHM1, RAB3IP, SBF1, SYNJ2BP

Weak evidence from PAR-CLIP, PMID 27292025 (13):
ISY1 GCNT3 HNRNPUL1 TRIM65 LRCH3 GRB10 SLC12A6 DPP9 DSTYK VAMP3 KPNA6 NDUFAF3 ZNF70
